FTCD (Homo sapiens): relations recorded in PathBank
The pairs below are inferred automatically from reactions and complexes. Any citations are for those, not for the pair itself.

FTCD catalyses a step that follows the step catalysed by ABAT; ADA; AMPD1; ASNS; ASRGL1; ATIC [PMID 7901203, 8567683, 9378707, 10773664, 11096114, 11948179 and 3 more]; CAD; DCTD; EPRS1; GART [PMID 2147474, 7901203, 10773664, 11381136, 12450384, 12815595 and 1 more]; GDA; GFPT1; GGT1; GMPR; GMPS; GNPDA1; GOT1; GOT2; GPT; GPT2; NADSYN1; PFAS; PPAT; SDS; TAT.
FTCD catalyses a step that follows the step catalysed by UPB1.
FTCD catalyses a step that precedes the step catalysed by ABAT [PMID 12815595]; ADA; AMPD1; AQP8; ASNS; ASRGL1; ATIC; EPRS1 [PMID 7901203, 8188258, 10773664, 12815595]; GAD1 [PMID 1924293, 7901203, 8088791, 10673368, 10773664, 12815595 and 3 more]; GCLC [PMID 7826375, 7901203, 9675072, 10515893, 10733484, 10773664 and 3 more]; GCLM [PMID 7826375, 7901203, 9675072, 10515893, 10733484, 10773664 and 3 more]; GMPR [PMID 12815595]; GMPS; GOT1 [PMID 2225456, 3346220, 6930651, 7113743, 7460273, 12815595 and 2 more]; GOT2; GPT [PMID 1931970, 7901203, 9119391, 10773664, 11863375, 12815595]; GPT2 [PMID 11863375, 12815595]; PPAT; TAT; UPB1.